MNXR118483: reaction in the MetaNetX namespace

Reaction: NADH (MNXM10) + H(+) (MNXM1) + Caloxanthin (MNXM7145) + O2 (MNXM735438) = Nostoxanthin (MNXM12485) + NAD(+) (MNXM8) + H2O (WATER)
Mass and charge balanced.

The same reaction in each source database:
- MetaCyc RXN-14017: caloxanthin + dioxygen + NADH + H+ => nostoxanthin + H2O + NAD+
- ModelSEED rxn46088: NADH + O2 + H+ + Caloxanthin = H2O + NAD + Nostoxanthin
